ENTPD1 (ectonucleoside triphosphate diphosphohydrolase 1)
Signalling relations curated in SPIKE. Organism: Homo sapiens.

Upstream: MYC inhibits (-) ENTPD1 by transcription regulation. MYC putative target genes [Zeller 2006, PMID 17093053]
Upstream: SP1 activates (+) ENTPD1 by mrna stability [Eltzschig 2009, PMID 18812468]